Candidate Homo sapiens genes, from OCR of the figure and alias matching: WDTC1

Caption: The starch metabolic pathway in to the chloroplast. EC numbers correspond to the respective enzymes: 5.3.1.9 - Glucose 6-phosphate isomerise (Ot11g02980); 5.4.2.2 - Phosphoglucomutase (Ot15g02630); 2.7.7.27 - ADP-glucose pyrophosphorylase (Ot07g03280, Ot07g02930, Ot20g00490); 2.4.1.21 - Starch synthase (Ot06g03410, Ot13g01250, Ot16g02790, Ot13g01230, Ot16g01560); 2.4.1.242- Granule bound starch synthase (GBSSI )( Ot06g03200); 2.4.1.18- Starch branching enzyme (Ot03g00840, Ot04g04110); 2.4.1.1 -Starch phosphorylase (Ot11g00280, Ot04g02110); 2.4.1.25- Disproportionating enzyme (Ot02g05750, Ot02g05750, Ot11g02300); 2.7.9.4- α-glucan, water dikinase (GWD) (Ot13g01510, Ot16g02370, Ot04g04170, Ot08g01260); 3.2.1.1 - α-amylase (Ot16g00380, Ot02g05490, Ot10g00260, Ot07g02010); 3.2.1.2 - β- amylase (Ot02g06980, Ot03g03190, Ot03g03170); 3.2.1.68- Isoamylase (Ot14g02550, Ot12g00310); 3.2.1.142- Pullulanase (Ot01g03030); MEX1- maltose transporter (Ot09g03160). Asterisks* point out the potential targets for the genetic regulation revealed by the simulations.
Paper: Microarray data can predict diurnal changes of starch content in the picoalga Ostreococcus. Oksana Sorokina, et al. BMC Syst Biol. 2011;5:36-36. PMC3056741, F1
Pathway figure: The starch metabolic pathway in to the chloroplast
